# Betaine hydrochloride (USP)
KEGG drug D03103
Also called: Cystdane (TN)

[Properties]
Formula: C5H12NO2. Cl
Exact mass: 153.0557
Mol weight: 153.61

[Efficacy]
Replenisher (electrolyte)

[Classification]
Anatomical Therapeutic Chemical (ATC) classification > A ALIMENTARY TRACT AND METABOLISM > A09 DIGESTIVES, INCL. ENZYMES > A09A DIGESTIVES, INCL. ENZYMES > A09AB Acid preparations > A09AB02 Betaine hydrochloride
Anatomical Therapeutic Chemical (ATC) classification > A ALIMENTARY TRACT AND METABOLISM > A16 OTHER ALIMENTARY TRACT AND METABOLISM PRODUCTS > A16A OTHER ALIMENTARY TRACT AND METABOLISM PRODUCTS > A16AA Amino acids and derivatives > A16AA06 Betaine
Risk category of Japanese OTC drugs > Third-class OTC drugs > Inorganic and organic chemicals > Betaine

[Comment]
ATC code: A09AB02 A16AA06
Chemical structure group: DG00145
Product (DG00145): D07523<JP/US>

[Cross-references]
CAS: 590-46-5
PubChem: 17397258
LigandBox: D03103
NIKKAJI: J98.198B
